A compound

[Properties]
* Formula: C11H8ClNO2
* Exact mass: 221.0244
* Mol weight: 221.64

[Classification]
* Pesticides > Pesticides > Herbicides > Benzoic acid herbicides

The compound described above: Quinmerac
KEGG compound C18891

[Cross-references]
* CAS: 90717-03-6
* PubChem: 124489563
* ChEBI: 84199
